Possible Caenorhabditis elegans genes, matched automatically to the figure's text: daf-2, age-1, daf-18, pdk-1, daf-16, daf-15

Caption: The C. elegans pathway of mTOR production is dependent on insulin/IGF response. TOR homologs DAF-15 (Raptor) and LET-363 (TOR) are regulated by DAF-16 (FoxO) transcription factors which are also responsible for entry into dauer. A. Shows high nutrient conditions, with insulin signaling, through active AGE-1(PI3K) and AKT phosphorylating DAF-16, impeding its entry into the nucleus and allowing transcription of the TOR genes. B. When phosphorylation of AKT is blocked by DAF-18 (PTEN), DAF-16 is able to enter the nucleus, and can inhibit the transcription of TOR genes.
Paper: An Overview of Stress Response and Hypometabolic Strategies in Caenorhabditis elegans: Conserved and Contrasting Signals with the Mammalian System. Benjamin Lant, et al. Int J Biol Sci. 2010;6(1):9-50. PMC2808051, F8
Pathway figure: An Overview of Stress Response and Hypometabolic Strategies in Caenorhabditis elegans: Conserved and Contrasting Signals with the Mammalian System
